Organism: not recorded

Reactions catalysed:
4-Hydroxybenzoylformate + L-Tyrosine <=> L-4-Hydroxyphenylglycine + 4-Hydroxyphenylpyruvic acid

Enzyme or complex: Putative transcriptional regulator, GntR family (Amir_4591, UniProt C6WLN1)